11 reactions in ModelSEED biochemistry, ordered through shared intermediates.

1. D-Altronate => H2O + 2-keto-3-deoxygluconate
  D-altronate hydro-lyase (2-dehydro-3-deoxy-D-gluconate-forming), rxn01122; EC 4.2.1.7
2. ATP + 2-keto-3-deoxygluconate <=> ADP + H+ + 2-Keto-3-deoxy-6-phosphogluconate
  ATP:2-dehydro-3-deoxy-D-gluconate 6-phosphotransferase, rxn01123; EC 2.7.1.178, 2.7.1.45; dG'0 -3.6 +/- 1.5 kcal/mol (dGPredictor)
3. 2-Keto-3-deoxy-6-phosphogluconate <=> Pyruvate + Glyceraldehyde3-phosphate
  2-dehydro-3-deoxy-D-gluconate-6-phosphate D-glyceraldehyde-3-phosphate-lyase, rxn03884; EC 4.1.2.-, 4.1.2.14; dG'0 3.9 +/- 0.1 kcal/mol (openTECR)
4. D-Galacturonate <=> D-Tagaturonate
  D-Galacturonate aldose-ketose-isomerase, rxn01457; EC 5.3.1.12; dG'0 0.3 +/- 0.5 kcal/mol (eQuilibrator)
5. NAD + D-Altronate <=> NADH + H+ + D-Tagaturonate
  D-Altronate:NAD+ 3-oxidoreductase, rxn01857; EC 1.1.1.58; dG'0 5.8 +/- 0.4 kcal/mol (eQuilibrator)
6. D-Mannonate => H2O + 2-keto-3-deoxygluconate
  D-mannonate hydro-lyase, rxn03885; EC 4.2.1.8
7. H2O + Beta-D-Glucuronides <=> Alcohols + GLUCURONATE
  beta-D-glucuronoside glucuronosohydrolase, rxn19229; EC 3.2.1.31
8. GLUCURONATE <=> FRUCTURONATE
  D-glucuronate isomerase, rxn19820; EC 5.3.1.12; dG'0 -0.5 +/- 0.1 kcal/mol (eQuilibrator)
9. NAD + D-Mannonate <=> NADH + H+ + FRUCTURONATE
  D-mannonate:NAD oxidoreductase, rxn20178; EC 1.1.1.57; dG'0 6.4 +/- 0.3 kcal/mol (eQuilibrator)
10. Glucuronate <=> FRUCTURONATE
  unnamed reaction, rxn47234; dG'0 1.4 +/- 0.4 kcal/mol (eQuilibrator)
11. H2O + Beta-D-Glucuronides <=> Glucuronate + Alcohols
  unnamed reaction, rxn41462; EC 3.2.1.31

Name of this MetaCyc pathway: superpathway of hexuronide and hexuronate degradation
Classes: Sugar Acid Degradation; Sugar Derivative Degradation; Carboxylate Degradation; Secondary Metabolite Degradation; Degradation/Utilization/Assimilation
Contained in: superpathway of microbial D-galacturonate and D-glucuronate degradation
Contains: β-D-glucuronide and D-glucuronate degradation; D-fructuronate degradation; D-galacturonate degradation I; superpathway of β-D-glucuronosides degradation